Regulon: SoxR regulon
Organism: Shewanella denitrificans OS217
Source: RegPrecise 3
Regulator type: Transcription factor
Regulation mode: repressor
Size: 3 genes in 3 operons
Method: comparative genomics reconstruction; positions are relative to the first gene's start codon
Biological process: Superoxide stress response
Effector: Paraquat
Regulator family: MerR
Regulator locus tag: Sden_2125
Regulog: SoxR - Shewanellaceae

Regulated operons:
- soxR. Site: ACCTCAAGTTAGCTTGAGGT at -116 (score 7.3). Genes: soxR (Sden_2125): Redox-sensitive transcriptional activator, MerR family.
- Sden_0647. Site: ACCTCAAGTTAGCTTGAGCT at -61 (score 7). Genes: Sden_0647: Endoribonuclease L-PSP.
- PF00903. Site: ACCTCAAGCTAACTTGAGGT at -56 (score 7.3). Genes: PF00903 (Sden_2124): Glyoxalase/bleomycin resistance protein/dioxygenase.
